Compound: Hispidulin
KEGG compound C10058
Also called: Dinatin; Scutellarein 6-methyl ether

Properties
  Formula: C16H12O6
  Exact mass: 300.0634
  Mol weight: 300.26

Classification
  Lipids > PK  Polyketides > PK12 Flavonoids > PK1211 Flavones and Flavonols
  Phytochemical compounds > Flavonoids > Flavonoids > Flavones

Cross-references
  CAS: 1447-88-7
  PubChem: 12244
  ChEBI: 75902
  LIPIDMAPS: LMPK12111159
  KNApSAcK: C00001050
  PDB-CCD: HUL[PDBj]
  NIKKAJI: J12.270J
